Relations of Homo sapiens POU4F3 in Comparative Toxicogenomics Database, through Pathway Commons
Gene-to-gene relations here were derived automatically, often by joining two papers through a shared chemical. They need not mean that one gene acts on the other.

POU4F3 is affected by 2,3,7,8-tetrachlorodibenzodioxine [PMID 21296121, 24058054]; CGP 52608 [PMID 28238834]; Zinc deficiency [PMID 16979875]; aflatoxin B1 [PMID 27153756]; benzo[a]pyrene [PMID 27901495]; bis(2-ethylhexyl) phthalate [PMID 31163220]; bisphenol A [PMID 31601247]; butanal [PMID 26079696]; phorbol 13-acetate 12-myristate [PMID 16979875]; valproic acid [PMID 29154799].
POU4F3 is in a complex with RORA.